Regulator: YEATS4 (YEATS domain containing 4)
Species: Homo sapiens
Database: CollecTRI2
Regulator class: candidate transcription cofactor
Content: signed links from curated resources and from text mining of abstracts (ExTRI2); counts in brackets are statements of an increase or a decrease

Activated targets (11):
- BCL2 (BCL2 apoptosis regulator): ExTRI2; PMID 28251887
- CCND1 (cyclin D1): ExTRI2; PMID 28251887
- CDK4 (cyclin dependent kinase 4): ExTRI2; PMID 28251887
- CDK6 (cyclin dependent kinase 6): ExTRI2; PMID 28251887
- CTNNB1 (catenin beta 1): ExTRI2; PMID 28251887
- LMO4 (LIM domain only 4): ExTRI2 (2 up, 0 down); PMID 31434684
- MIR203A (microRNA 203a): ExTRI2; PMID 27467502
- MYC (MYC proto-oncogene, bHLH transcription factor): ExTRI2; PMID 28251887
- NOTCH2 (notch receptor 2): ExTRI2; PMID 30662802
- TCEA1 (transcription elongation factor A1): ExTRI2; PMID 30416857
- TFAP2B (transcription factor AP-2 beta): ExTRI2 (2 up, 0 down); PMID 16698963

Repressed targets (3):
- CDKN1A (cyclin dependent kinase inhibitor 1A): ExTRI2 (0 up, 3 down); PMID 37311463, 29463709, 16705155
- BAX (BCL2 associated X, apoptosis regulator): ExTRI2; PMID 28251887
- TP53 (tumor protein p53): ExTRI2, TRRUST (1 up, 6 down); PMID 18214854, 21317290, 27467502, 16705155

Targets with no sign in the literature, given a positive sign by the database's default rules (3):
- ZEB1 (zinc finger E-box binding homeobox 1): ExTRI2; PMID 33575079
- CDKN2A (cyclin dependent kinase inhibitor 2A): ExTRI2; PMID 16705155
- JARID2 (jumonji and AT-rich interaction domain containing 2): ExTRI2; PMID 35345359
